Lat2: innate immunity interactions
Curated in InnateDB. Organism: Mus musculus.

- Runx1t1 interacts with Lat2 (physical association; Lat2 dna). chromatin immunoprecipitation assay, microglial cell, brain, PMID 24586690